Text mining of the figure suggests these Homo sapiens genes: MIR20A, KAT2B, PTEN, PIK3CA, PIK3CB, PIK3CD, PIK3CG, PIK3R3, PIK3R4, PIK3R5, PIK3R6, PIK3R1, PIK3R2, AKT1, AKT2, AKT3, TIMM8A

Caption: The schematic overview illustrates the mechanistic basis for the observational study results. Cancer‐associated fibroblast (CAF)‐derived miR‐20a is transmitted into non‐small‐cell lung cancer (NSCLC) cells through exosomes and can therein modulate the PTEN/PI3K‐AKT signalling axis to influence tumour growth and chemoresistance
Paper: Cancer‐associated fibroblast‐derived exosomal microRNA‐20a suppresses the PTEN/PI3K‐AKT pathway to promote the progression and chemoresistance of non‐small cell lung cancer. Lin Shi, et al. Clin Transl Med. 2022 Jul;12(7):e989. PMC9299573, F12
Pathway figure: Cancer‐associated fibroblast‐derived exosomal microRNA‐20a suppresses the PTEN/PI3K‐AKT pathway to promote the progression and chemoresistance of non‐small cell lung cancer
